Possible Homo sapiens genes, matched automatically to the figure's text: HMGB1, S100A12, VCAM1, ICAM1

Caption: Putative involvement of the receptor for advanced glycation endproducts (RAGE) during infection. The damage-associated molecular patterns (DAMPs), high-mobility group box 1 (HMGB1) and S100A12, are released during infection ([,], and unpublished data) and bind to and activate RAGE. It has to be determined whether other S100 proteins and other DAMPs are RAGE ligands (indicated as purple shapes) released during infection. It would be interesting to investigate whether RAGE can directly bind to, become activated and mount a first immune reaction after ligation with specific PAMPs as well. Engagement of RAGE by its ligands results in receptor-dependent signaling and activation of NF-κB leading to a pro-inflammatory response; the signaling pathway is largely unknown. In addition, RAGE interacts as an endothelial (and epithelial) adhesion receptor with the leukocyte integrin, CD11b/CD18 (Mac-1) (lower section) []. Furthermore, lateral (in cis) RAGE-Mac-1 interaction on the leukocyte surface is mediated by HMGB1 and activates Mac-1-intercellular adhesion molecule (ICAM)-1 dependent adhesion and migration and augments leukocyte recruitment [] (indicated by the blue line and blue "+"). Moreover, a recent report shows that endothelially expressed RAGE acts in concert with ICAM-1 in mediating β2 integrin-dependent leukocyte adhesion during acute trauma-induced inflammation [] (indicated by the green line and green "+").
Paper: The role of receptor for advanced glycation endproducts (RAGE) in infection. Marieke AD van Zoelen , et al. Crit Care. 2011;15(2):208-208. PMC3219404, F1
Pathway figure: Putative involvement of the receptor for advanced glycation endproducts (RAGE) during infection
